Type: small molecule
Organism: Homo sapiens

Targets:
1. [this small molecule] up-regulates the activity of NMBR by chemical activation. PMID 31160049

Regulator: Neuromedin B
Identifier: CHEBI:80139